A biochemical reaction

Equation
Acetyl-CoA + 2-Aminoethylphosphonate <=> 2-Acetamidoethylphosphonate + CoA

Compounds
CoA (C00010, C21H36N7O16P3S)
Acetyl-CoA (C00024, C23H38N7O17P3S)
2-Aminoethylphosphonate (C03557, C2H8NO3P)
2-Acetamidoethylphosphonate (C21403, C4H10NO4P)

Substrate-product pairs
2-Aminoethylphosphonate / 2-Acetamidoethylphosphonate (RC00096)

Pathways
Phosphonate and phosphinate metabolism (map00440)

This reaction is acetyl-CoA:2-aminoethylphosphonate N-acetyltransferase.
KEGG reaction R11479

Enzymes
(aminoalkyl)phosphonate N-acetyltransferase (EC 2.3.1.280)

Orthologs
(aminoalkyl)phosphonate N-acetyltransferase / [protein]-L-lysine N-acetyltransferase (phnO, K09994): E. coli phnO
